Curated chemical-gene interactions, Comparative Toxicogenomics Database
Organism: Xenopus laevis

Interactions in context:
- the compound binds to and results in increased activity of ESR1.L protein (PMID 33049310)
- the compound binds to and results in increased activity of ESR2.L protein (PMID 33049310)

Compound: chloromethyl methyl ether (MeSH C073317)
